warangalone
Rattus norvegicus, Comparative Toxicogenomics Database, MeSH C105205

Effects on cell and tissue processes:
- warangalone results in decreased cAMP-dependent protein kinase activity, in Liver (PMID 9115691)
